A KEGG ortholog group

Pathways
- Cell cycle - yeast (map04111)
- Meiosis - yeast (map04113)

Functional classification
- KEGG Orthology (KO) > Brite Hierarchies > Protein families: genetic information processing > DNA repair and recombination proteins
- DNA repair and recombination proteins > Eukaryotic type > Check point factors > Other check point factors

Name of this ortholog: cell cycle checkpoint protein MEC1
KEGG ortholog K02543
Symbol: MEC1

Genes in model organisms
- Saccharomyces cerevisiae (budding yeast): MEC1

References
- Nakada D et al. Role of the C terminus of Mec1 checkpoint kinase in its localization to sites of DNA damage. Mol Biol Cell 16:5227-35 (2005) doi:10.1091/mbc.E05-05-0405
